EC 1.14.18.2: CMP-N-acetylneuraminate monooxygenase (BRENDA) (part 1 of 2)
Reaction: CMP-N-acetylneuraminate + 2 ferrocytochrome b5 + O2 + 2 H+ = CMP-N-glycoloylneuraminate + 2 ferricytochrome b5 + H2O
Class: Oxidoreductases > Acting on paired donors, with incorporation or reduction of molecular oxygen > With another compound as one donor, and incorporation of one atom of oxygen into the other donor
Synonyms: CMAH, CMP Neu5Ac hydroxylase, CMP-N-acetylneuraminate hydroxylase, CMP-N-acetylneuraminate,NAD(P)H:oxygen oxidoreductase (hydroxylating), CMP-N-acetylneuraminic acid hydroxylase, CMP-Neu5Ac hydroxylase, CMP-NeuAc hydroxylase, cytidine monophosphate-N-acetylneuraminic acid hydroxylase, cytidine monophospho-N-acetylneuraminic acid hydroxylase, EC 1.14.13.45, oxygenase, cytidine monophosphoacetylneuraminate mono-, pcmah
KEGG pathways: Amino sugar and nucleotide sugar metabolism
MetaCyc pathways: CMP-N-glycoloylneuraminate biosynthesis

Lepers, A.; Shaw, L.; Schneckenburger, P.; Cacan, R.; Verbert, A.; Schauer, R. A study on the regulation of N-glycoloylneuraminic acid biosynthesis and utilization in rat and mouse liver (1990), Eur. J. Biochem., 193, 715-723.
Organisms: Mus musculus, Rattus norvegicus
Natural substrates and products: CMP-N-acetylneuraminate + NADH + O2 -> CMP-N-glycoloylneuraminate + NAD+ + H2O (the enzyme plays a decisive role in governing the relative amounts of N-acetylneuraminate and N-acetylglycolylneuraminate occuring in the glycoconjugates of a tissue) [Mus musculus]
Source tissue: liver [Mus musculus, Rattus norvegicus]

Shaw, L.; Schauer, R. The biosynthesis of N-glycoloylneuraminic acid occurs by hydroxylation of the CMP-glycoside of N-acetylneuraminic acid (1988), Biol. Chem. Hoppe-Seyler, 369, 477-486.
Organisms: Sus scrofa
Natural substrates and products: CMP-N-acetylneuraminate + NADH + O2 -> CMP-N-glycoloylneuraminate + NAD+ + H2O
Substrates and products: CMP-N-acetylneuraminate + 6,7-dimethyl-5,6,7,8-tetrahydrobiopterin + O2 -> CMP-N-glycoloylneuraminate + ? (less effectiove than NADH or NADPH); CMP-N-acetylneuraminate + ascorbic acid + O2 -> CMP-N-glycoloylneuraminate + dehydroascorbate + H2O (less effective than NADH or NADPH); CMP-N-acetylneuraminate + NADH + O2 -> CMP-N-glycoloylneuraminate + NAD+ + H2O (NADPH and NADH are by far the most effective cofactors); CMP-N-acetylneuraminate + NADPH + O2 -> CMP-N-glycoloylneuraminate + NADP+ + H2O (NADPH and NADH are by far the most effective cofactors)
Cofactors: NADH (NADPH and NADH are by far the most effective cofactors); NADPH (NADPH and NADH are by far the most effective cofactors)
Source tissue: submandibular gland

Shaw, L.; Schauer, R. Detection of CMP-N-acetylneuraminic acid hydroxylase activity in fractionated mouse liver (1989), Biochem. J., 263, 355-363.
Organisms: Mus musculus
Natural substrates and products: CMP-N-acetylneuraminate + NADH + O2 -> CMP-N-glycoloylneuraminate + NAD+ + H2O
Substrates and products: CMP-N-acetylneuraminate + ascorbic acid + O2 -> CMP-N-glycoloylneuraminate + dehydroascorbate + H2O (ascorbate is ineffective); CMP-N-acetylneuraminate + NADPH + O2 -> CMP-N-glycoloylneuraminate + NADP+ + H2O
Cofactors: NADH; NADPH
Inhibitors (-): Co2+; Cu2+; EDTA; Mg2+; Mn2+; Ni2+; Zn2+
Source tissue: liver

Kozutsumi, Y.; Kawano, T.; Yamakawa, T.; Suzuki, A. Participation of cytochrome b5 in CMP-N-acetylneuraminic acid hydroxylation in mouse liver cytosol (1990), J. Biochem., 108, 704-706.
Organisms: Mus musculus
Substrates and products: CMP-N-acetylneuraminate + ferrocytochrome b5 + O2 -> CMP-N-glycoloylneuraminate + ferricytrochrome b5 + H2O (2 electrons are donated by either NADH or NADPH are transported via cytochrome b5 in the CMP-NeuAc hydroxylation system of mouse liver cytosol); CMP-N-acetylneuraminate + NADH + O2 -> CMP-N-glycoloylneuraminate + NAD+ + H2O; CMP-N-acetylneuraminate + NADPH + O2 -> CMP-N-glycoloylneuraminate + NADP+ + H2O
Cofactors: ferrocytochrome b5 (2 electrons are donated by either NADH or NADPH are transported via cytochrome b5 in the CMP-NeuAc hydroxylation system of mouse liver cytosol); NADH (NADH is much more effective than NADPH); NADPH (NADH is much more effective than NADPH)
Localisation: cytosol
Source tissue: liver

Muchmore, E.A.; Milewski, M.; Varki, A.; Diaz, S. Biosynthesis of N-glycolyneuraminic acid. The primary site of hydroxylation of N-acetylneuraminic acid is the cytosolic sugar nucleotide pool (1989), J. Biol. Chem., 264, 20216-20223.
Organisms: Bos taurus, Mus musculus, Rattus norvegicus, Sus scrofa
Substrates and products: no activity towards free or alpha-glycosidically bound N-acetylneuraminic acid [Mus musculus]
Inhibitors (-): 3'-AMP (5 mM, complete inhibition) [Sus scrofa]; 3'-CMP (5 mM, about 20% inhibition) [Sus scrofa]; 3'-UMP (5 mM, about 90% inhibition) [Sus scrofa]; 5'-AMP (5 mM, about 78% inhibition) [Sus scrofa]; 5'-UMP (5 mM, about 15% inhibition) [Sus scrofa]
KM: 0.6-0.9 mM for CMP-N-acetylneuraminate (pH 7.4, 37°C, enzyme from NS-1 cells) [Mus musculus]; 2.5 mM for CMP-N-acetylneuraminate (pH 7.4, 37°C, enzyme from submaxillary gland) [Sus scrofa]
Localisation: cytosol [Mus musculus, Sus scrofa]
Source tissue: colonic mucosa [Rattus norvegicus]; P3/NS1/1-Ag4.1 cell [Mus musculus]; P3X63Ag8 cell [Mus musculus]; submaxillary gland [Sus scrofa, Bos taurus]
pH optimum: 6.4-7.4 (enzyme preparation) [Mus musculus, Sus scrofa]
Stability: 10 mM in the initial homogenization buffer is required for stability during 60-90 min incubation [Mus musculus, Sus scrofa]
Storage: -70°C, stable in crude extract for several weeks [Sus scrofa]

Bergwerff, A.A.; Hulleman, S.H.D.; Kamerling, J.P.; Vliegenthart, J.F.G.; Shaw, L.; Reuter, G.; Schauer, R. Nature and biosynthesis of sialic acids in the starfish Asterias rubens. Identification of sialo-oligomers and detection of S-adenosyl-L-methionine: N-acylneuraminate 8-O-methyltransferase and CMP-N-acetylneuraminate monooxygenase activities (1992), Biochimie, 74, 25-37.
Organisms: Asterias rubens
Localisation: soluble

Schlenzka, W.; Shaw, L.; Kelm, S.; Schmidt, C.L.; Bill, E.; Trautwein, A.X.; Lottspeich, F.; Schauer, R. CMP-N-acetylneuraminic acid hydroxylase: the first cytosolic Rieske iron-sulfur protein to be described in Eukarya (1996), FEBS Lett., 385, 197-200.
Organisms: Sus scrofa
Metals and ions: Iron (iron-sulfur protein of the Rieske type)
Localisation: cytosol
Source tissue: submandibular gland

Shaw, L.; Schneckenburger, P.; Schlenzka, W.; Carlsen, J.; Christiansen, K.; Juergensen, D.; Schauer, R. CMP-N-acetylneuraminic acid hydroxylase from mouse liver and pig submandibular glands. Interaction with membrane-bound and soluble cytochrome b5-dependent electron transport chains (1994), Eur. J. Biochem., 219, 1001-1011.
Organisms: Bos taurus, Mus musculus, Sus scrofa
Natural substrates and products: CMP-N-acetylneuraminate + NADH + O2 -> CMP-N-glycoloylneuraminate + NAD+ + H2O [Mus musculus, Sus scrofa, Bos taurus]
Substrates and products: CMP-N-acetylneuraminate + ferrocytochrome b5 + O2 -> CMP-N-glycoloylneuraminate + ferricytrochrome b5 + H2O (pure hydrophilic cytochrome b5 interacts more effectively with the hydroxylase than isolated amphiphytic cytochrome b5) [Mus musculus, Sus scrofa]
Cofactors: ferrocytochrome b5 (pure hydrophilic cytochrome b5 interacts more effectively with the hydroxylase than isolated amphiphytic cytochrome b5) [Mus musculus, Sus scrofa]; NADH [Mus musculus, Sus scrofa, Bos taurus]
Inhibitors (-): anti-(rat cytochrome b5) antiserum [Mus musculus, Sus scrofa]
Source tissue: liver [Mus musculus, Sus scrofa]; submandibular gland [Sus scrofa]
Molecular weight: 56000 Da (gel filtration) [Mus musculus]

Martensen, I.; Schauer, R.; Shaw, L. Cloning and expression of a membrane-bound CMP-N-acetylneuraminic acid hydroxylase from the starfish Asterias rubens (2001), Eur. J. Biochem., 268, 5157-5166.
Organisms: Asterias rubens
Natural substrates and products: CMP-N-acetylneuraminate + NADH + O2 -> CMP-N-glycoloylneuraminate + NAD+ + H2O
Cofactors: NADH
Localisation: membrane (bound to)
Cloning: expression in Escherichia coli

Kawano, T.; Kozutsumi, Y.; Kawasaki, T.; Suzuki, A. Biosynthesis of N-glycolylneuraminic acid-containing glycoconjugates. Purification and characterization of the key enzyme of the cytidine monophospho-N-acetylneuraminic acid hydroxylation system (1994), J. Biol. Chem., 269, 9024-9029.
Organisms: Mus musculus
Natural substrates and products: CMP-N-acetylneuraminate + NADH + O2 -> CMP-N-glycoloylneuraminate + NAD+ + H2O (the enzyme is the key for regulation of the overall velocity of CMP-NeuAc hydroxylation and consequently for the expression of N-glycoloylneuraminic acid glycoconjugates)
Substrates and products: CMP-N-acetylneuraminate + NADH + O2 -> CMP-N-glycoloylneuraminate + NAD+ + H2O
Cofactors: NADH
Metals and ions: Iron (contains non-heme iron as an electron acceptor)
KM: 0.005 mM for CMP-N-acetylneuraminate (pH 7.5, 37°C)
Specific activity: 6.8 µmol/min/mg
Localisation: cytosol
Source tissue: liver
Subunits: monomer (1 * 64000, SDS-PAGE)
Molecular weight: 58000 Da (gel filtration); 64000 Da (1 * 64000, SDS-PAGE)
Stability: enzyme is greatly stabilized by CMP-N-acetylneuraminate
Storage: -80 C, 0.2 mM CMP-N-acetylneuraminate, stable for at least 6 months

Kawano, T.; Koyama, S.; Takematsu, H.; Kozutsumi, Y.; Kawasaki, H.; Kawashima, S.; Kawasaki, T.; Suzuki, A. Molecular cloning of cytidine monophospho-N-acetylneuraminic acid hydroxylase. Regulation of species- and tissue-specific expression of N-glycolylneuraminic acid (1995), J. Biol. Chem., 270, 16458-16463.
Organisms: Mus musculus
Localisation: cytosol
Source tissue: liver
Cloning: expression in Cos-1 cells

Chou, H.H.; Hayakawa, T.; Diaz, S.; Krings, M.; Indriati, E.; Leakey, M.; Paabo, S.; Satta, Y.; Takahata, N.; Varki, A. Inactivation of CMP-N-acetylneuraminic acid hydroxylase occurred prior to brain expansion during human evolution (2002), Proc. Natl. Acad. Sci. USA, 99, 11736-11741.
Organisms: no activity in Homo sapiens
Protein: the CMAH gene is inactivated shortly before the time when the brain expansion began in humankind's ancestry, 2.1-2.2 million years ago

Irie, A.; Suzuki, A. CMP-N-acetylneuraminic acid hydroxylase is exclusively inactive in humans (1998), Biochem. Biophys. Res. Commun., 248, 330-333.
Organisms: Mus musculus, no activity in Homo sapiens
Protein: the human CMP-N-acetylneuraminic acid hydroxylase is inactive because of a partial deletion in the hydroxylase gene [no activity in Homo sapiens]
Inhibitors (-): EDTA [Mus musculus]

Schlenzka, W.; Shaw, L.; Schauer, R. Catalytic properties of the CMP-N-acetylneuraminic acid hydroxylase from the starfish Asterias rubens: comparison with the mammalian enzyme (1993), Biochim. Biophys. Acta, 1161, 131-138.
Organisms: Asterias rubens
Substrates and products: CMP-N-acetylneuraminate + NADH + O2 -> CMP-N-glycoloylneuraminate + NAD+ + H2O
Cofactors: NADH (most effective cofactor, optimal activity at 0.4 mM NADH, higher concentrations are slightly inhibitory)
Metals and ions: Iron (the enzyme contains a non-haem iron cofactor)
Activators (+): ascorbate (activates); dithiothreitol (activates); glutathione (activates); no activation by non-ionic detergents
Inhibitors (-): 1,10-phenanthroline; azide; Ca2+ (0.5 mM, 12% inhibition); CHAPS (15 mM, complete inhibition); cholic acid (10 mM, 89% inhibition); decylglucopyranoside (5 mM, 22% inhibition); ferrozine; Hg2+ (slight inhibition); KCN; Mn2+ (0.5 mM, slight inhibition); not inhibited by increased ionic strength, no inhibition by 1 M NaCl; octylglucopyranoside (30 mM, 48% inhibition); Tiron; Zwittergent 3-12 (5 mM, 40% inhibition)
KM: 0.018 mM for CMP-N-acetylneuraminate (25°C)
Source tissue: alimentary canal; body wall; gonad
pH optimum: 6-6.4
pH range: 5.6-6.8 (about 60% of maximal activity at pH 5.6 and pH 6.8)
Temperature optimum: 25-33 °C
Temperature range: 15-43 °C (15°C: about 55% of maximal activity, 43°C: about 30% of maximal activity)

Takematsu, H.; Kawano, T.; Koyama, S.; Kozutsumi, Y.; Suzuki, A.; Kawasaki, T. Reaction mechanism underlying CMP-N-acetylneuraminic acid hydroxylation in mouse liver: formation of a ternary complex of cytochrome b5, CMP-N-acetylneuraminic acid, and a hydroxylation enzyme (1994), J. Biochem., 115, 381-386.
Organisms: Mus musculus
Natural substrates and products: CMP-N-acetylneuraminate + NADH + O2 -> CMP-N-glycoloylneuraminate + NAD+ + H2O (binding of CMP-N-acetylneuraminate to CMP-N-acetylneuraminate hydroxylase changes conformation of the enzyme so as to construct a recognition site for cytochrome b5, followed by the formation of a ternary complex through this domain. Then the transport of electrons from NAD(P)H to the enzyme through cytochrome b5 takes place, CMP-N-acetylneuraminate is converted to CMP-N-glycoloylneuraminic acid and finally the ternary complex dissociates into its components to release CMP-N-glycoloylneuraminic acid)
Substrates and products: CMP-N-acetylneuraminate + ferrocytochrome b5 + O2 -> CMP-N-glycoloylneuraminate + ferricytrochrome b5 + H2O (binding of CMP-N-acetylneuraminate to CMP-N-acetylneuraminate hydroxylase changes conformation of the enzyme so as to construct a recognition site for cytochrome b5, followed by the formation of a ternary complex through this domain. Then the transport of electrons from NAD(P)H to the enzyme through cytochrome b5 takes place, CMP-N-acetylneuraminate is converted to CMP-N-glycoloylneuraminic acid and finally the ternary complex dissociates into its components to release CMP-N-glycoloylneuraminic acid); CMP-N-acetylneuraminate + NADPH + O2 -> CMP-N-glycoloylneuraminate + NADP+ + H2O (binding of CMP-N-acetylneuraminate to CMP-N-acetylneuraminate hydroxylase changes conformation of the enzyme so as to construct a recognition site for cytochrome b5, followed by the formation of a ternary complex through this domain. Then the transport of electrons from NAD(P)H to the enzyme through cytochrome b5 takes place, CMP-N-acetylneuraminate is converted to CMP-N-glycoloylneuraminic acid and finally the ternary complex dissociates into its components to release CMP-N-glycoloylneuraminic acid)
Cofactors: ferrocytochrome b5 (binding of CMP-N-acetylneuraminate to CMP-N-acetylneuraminate hydroxylase changes conformation of the enzyme so as to construct a recognition site for cytochrome b5, followed by the formation of a ternary complex through this domain. Then the transport of electrons from NAD(P)H to the enzyme through cytochrome b5 takes place, CMP-N-acetylneuraminate is converted to CMP-N-glycoloylneuraminic acid and finally the ternary complex dissociates into its components to release CMP-N-glycoloylneuraminic acid)
Source tissue: liver

Schneckenburger, P.; Shaw, L.; Schauer, R. Purification, characterization and reconstitution of CMP-N-acetylneuraminate hydroxylase from mouse liver (1994), Glycoconjugate J., 11, 194-203.
Organisms: Mus musculus
Natural substrates and products: CMP-N-acetylneuraminate + NADH + O2 -> CMP-N-glycoloylneuraminate + NAD+ + H2O (a regulation of CMP-N-acetylneuraminate hydroxylation and thus the ratio of glycoconjugate-bound N-acetylneuraminate and N-acetylglycoloylneuraminate might occur by varying the amount of hydroxylase protein within the cell, possibly by controlling the expression of the hydroxylase gene)
Substrates and products: CMP-N-acetylneuraminate + ferrocytochrome b5 + O2 -> CMP-N-glycoloylneuraminate + ferricytrochrome b5 + H2O; CMP-N-acetylneuraminate + NADH + O2 -> CMP-N-glycoloylneuraminate + NAD+ + H2O
Cofactors: NADH
KM: 0.005 mM for CMP-N-acetylneuraminate (pH 7.4, 37°C, amphiphilic system); 0.013 mM for CMP-N-acetylneuraminate (pH 7.4, 37°C, soluble system)
Specific activity: 0.126 µmol/min/mg
Localisation: microsome
Source tissue: liver
Subunits: monomer (1 * 64000, SDS-PAGE)
Molecular weight: 58000 Da (gel filtration); 64000 Da (1 * 64000, SDS-PAGE)

Koyama, S.; Yamaji, T.; Takematsu, H.; Kawano, T.; Kozutsumi, Y.; Suzuki, A.; Kawasaki, T. A naturally occurring 46-amino acid deletion of cytidine monophospho-N-acetylneuraminic acid hydroxylase leads to a change in the intracellular distribution of the protein (1996), Glycoconjugate J., 13, 353-358.
Organisms: Mus musculus
Natural substrates and products: CMP-N-acetylneuraminate + NADH + O2 -> CMP-N-glycoloylneuraminate + NAD+ + H2O (key enzyme for the expression of N-glycoloylneuraminic acid)
Localisation: cytosol (full-length enzyme with normal enzymatic activity); endoplasmic reticulum (naturally occuring truncated protein lacking 46 amino acids in the middle of the normal full-length protein)
Source tissue: liver
Variants: naturally occuring truncated protein, lacking 46 amino acids in the middle of the normal full-length protein, causes a change in intracellular distribution of the enzyme from cytosol to endoplasmic reticulum and a loss in activity
Cloning: expression in Cos-1 cells

Malykh, Y.N.; Shaw, L.; Schauer, R. The role of CMP-N-acetylneuraminic acid hydroxylase in determining the level of N-glycolylneuraminic acid in porcine tissues (1998), Glycoconjugate J., 15, 885-893.
Organisms: Sus scrofa
Natural substrates and products: CMP-N-acetylneuraminate + NADH + O2 -> CMP-N-glycoloylneuraminate + NAD+ + H2O (the biosynthesis of the sialic acid N-glycolylneuraminic acid occurs by the action of cytidine monophosphate-N-acetylneuraminate hydroxylase. Incorporation of N-glycoloylneuraminic acid into glycoconjugates is generally controlled by the amount of hydroxylase protein expressed in a tissue)
Substrates and products: CMP-N-acetylneuraminate + NADH + O2 -> CMP-N-glycoloylneuraminate + NAD+ + H2O
Cofactors: NADH
Source tissue: heart (weak activity); kidney (weak activity); liver (weak activity); lung; lymph node; small intestine; spleen; submandibular gland; thymus

Malykh, Y.N.; Krisch, B.; Shaw, L.; Warner, T.G.; Sinicrop, D.; Smith, R.; Chang, J.; Schauer, R. Distribution and localization of CMP-N-acetylneuraminic acid hydroxylase and N-glycolylneuraminic acid-containing glycoconjugates in porcine lymph node and peripheral blood lymphocytes (2001), Eur. J. Cell Biol., 80, 48-58.
Organisms: Sus scrofa
Localisation: cytosol (in the vicinity of the nuclear membrane and the outer membrane of the mitochondria)
Source tissue: lymph node; lymphocyte (from thymus, spleen, lymph node and peripheral blood. Highest activity in peripheral blood lymphocytes)

Gollub, M.; Schauer, R.; Shaw, L. Cytidine monophosphate-N-acetylneuraminate hydroxylase in the starfish Asterias rubens and other echinoderms (1998), Comp. Biochem. Physiol. B, 120, 605-615.
Organisms: Asterias rubens, Ctenodiscus crispatus, Muelleria sp., Strongylocentrotus pallidus
Substrates and products: CMP-N-acetylneuraminate + ferrocytochrome b5 + O2 -> CMP-N-glycoloylneuraminate + ferricytrochrome b5 + H2O [Asterias rubens]; CMP-N-acetylneuraminate + NADH + O2 -> CMP-N-glycoloylneuraminate + NAD+ + H2O [Asterias rubens]
Cofactors: ferrocytochrome b5 [Asterias rubens]; NADH [Asterias rubens]
Metals and ions: FeSO4 (activates) [Asterias rubens]; NaCl (maximal 3.5fold stimulation at 100 mM) [Asterias rubens]; NaCl (100 mM activates) [Ctenodiscus crispatus, Strongylocentrotus pallidus, Muelleria sp.]
Inhibitors (-): 1,10-phenanthroline (2 mM, 88% inhibition) [Asterias rubens]; 2,2'-dipyridyl (2 mM, 27% inhibition) [Asterias rubens]; ferrozine (2 mM, 83% inhibition) [Asterias rubens]; KCN (2 mM, 80% inhibition) [Asterias rubens]; NaCl (above 100 mM) [Asterias rubens]
KM: 0.0029 mM for ferrocytochrome b5 (pH 6.4, 25°C, amphiphilic form of ferrocytochrome b5) [Asterias rubens]; 0.0032 mM for ferrocytochrome b5 (pH 6.4, 25°C, soluble form of ferrocytochrome b5) [Asterias rubens]; 0.0072 mM for CMP-N-acetylneuraminate (pH 6.4, 25°C) [Asterias rubens]
Localisation: membrane (bound to) [Asterias rubens]
Source tissue: gonad [Asterias rubens, Ctenodiscus crispatus, Strongylocentrotus pallidus, Muelleria sp.]
pH optimum: 6-6.6 [Asterias rubens]
Temperature optimum: 22-27 °C [Asterias rubens]

Gollub, M.; Shaw, L. Isolation and characterization of cytidine-5'-monophosphate-N-acetylneuraminate hydroxylase from the starfish Asterias rubens (2003), Comp. Biochem. Physiol. B, 134, 89-101.
Organisms: Asterias rubens
Substrates and products: CMP-N-acetylneuraminate + ferrocytochrome b5 + O2 -> CMP-N-glycoloylneuraminate + ferricytrochrome b5 + H2O (evidence for the formation of a ternary complex of hydroxylase, CMP-Neu5Ac and cytochrome b5); CMP-N-acetylneuraminate + NADH + O2 -> CMP-N-glycoloylneuraminate + NAD+ + H2O
Cofactors: ferrocytochrome b5 (evidence for the formation of a ternary complex of hydroxylase, CMP-Neu5Ac and cytochrome b5); NADH
Metals and ions: NaCl (maximal 3.5fold stimulation at 100 mM)
Inhibitors (-): 1,10-phenanthroline; 2,2'-dipyridyl; ferrozine
Specific activity: 0.00093 µmol/min/mg
Source tissue: gonad
Subunits: a main protein of 76000 da and a minor protein of 64000 Da correlates with CMP-neu5Ac hydroxylase activity
Thermal stability: 4 °C (48 h, 10% loss of activity); 25 °C (2 h, 50% loss of activity)
Stability: after each cycle of freezing and thawing, 25% loss of activity
Storage: -80 C, very stable; 4°C, 48 h, 10% loss of activity

Schlenzka, W.; Shaw, L.; Schneckenburger, P.; Schauer, R. Purification and characterization of CMP-N-acetylneuraminic acid hydroxylase from pig submandibular glands (1994), Glycobiology, 4, 675-683.
Organisms: Sus scrofa
Substrates and products: CMP-N-acetylneuraminate + NADH + O2 -> CMP-N-glycoloylneuraminate + NAD+ + H2O
Cofactors: NADH
Inhibitors (-): 1,10-phenanthroline; ferrozine; KCN; Tiron
KM: 0.003 mM for CMP-N-acetylneuraminate (pH 7.4, 37°C, reconstituted system consisting of purified hydroxylase, cytochrome b5, cytochrome b5 reductase and catalase); 0.011 mM for CMP-N-acetylneuraminate (pH 7.4, 37°C, purified hydroxylase in presence of Triton X-100 solubilized microsomes)
Specific activity: 0.816 µmol/min/mg
Source tissue: submandibular gland
Subunits: monomer (1 * 65000, SDS-PAGE)
Molecular weight: 60000 Da (gel filtration); 65000 Da (1 * 65000, SDS-PAGE)

Shaw, L.; Schneckenburger, P.; Carlsen, J.; Christiansen, K.; Schauer, R. Mouse liver cytidine-5-monophosphate-N-acetylneuraminic acid hydroxylase. Catalytic function and regulation (1992), Eur. J. Biochem., 206, 269-277.
Organisms: Mus musculus
Substrates and products: CMP-N-acetylneuraminate + ferrocytochrome b5 + O2 -> CMP-N-glycoloylneuraminate + ferricytrochrome b5 + H2O (the electron carrier cytochrome b5 is essential for activity); CMP-N-acetylneuraminate + NADH + O2 -> CMP-N-glycoloylneuraminate + NAD+ + H2O
Cofactors: ferrocytochrome b5 (the electron carrier cytochrome b5 is essential for activity); NADH
Activators (+): decyl glucoside (activation); highest activity in 50 mM Hepes buffer, significant inhibition at increasing concentrations; Nonidet P-40 (effective inhibitor); octanoic acid (1 mM, modest activation); octyl glucoside (effective inhibitor); SDS (1 mM, modest activation); Triton X-100 (effective inhibitor)
Inhibitors (-): 1,10-phenanthroline (5 mM, complete inhibition); anti-(rat cytochrome b5) antiserum; cardiolipin (3 mM, 15% inhibition); CMP-N-glycoloylneuraminate; ferrozine (0.7 mM, 82% inhibition); KCN (5 mM, 49% inhibition); Na2HPO4 (2 mM, 86% inhibition); Na4P2O7 (2 mM, 54% loss of activity); phosphatidic acid (3 mM, 20% inhibition); phosphatidylinositol (3 mM, 68% inhibition); Tiron (5 mM, 82% inhibition)
Source tissue: liver
Molecular weight: 17000 Da (gel filtration)
pH optimum: 6.8-7.4

Malykh, Y.N.; King, T.P.; Logan, E.; Kelly, D.; Schauer, R.; Shaw, L. Regulation of N-glycolylneuraminic acid biosynthesis in developing pig small intestine (2002), Biochem. J., 22, 2-29.
Organisms: Sus scrofa
Source tissue: small intestine (no significant temporal alterations in the activity in foetal and newborn small intestine. Birth is followed by a 2-8fold decrease in activity, depending on the region of the small intestine. Increase in activity from duodenum to ileum)

Chenu, S.; Gregoire, A.; Malykh, Y.; Visvikis, A.; Monaco, L.; Shaw, L.; Schauer, R.; Marc, A.; Goergen, J.L. Reduction of CMP-N-acetylneuraminic acid hydroxylase activity in engineered Chinese hamster ovary cells using an antisense-RNA strategy (2003), Biochim. Biophys. Acta, 1622, 133-144.
Organisms: Cricetulus griseus
Source tissue: CHO cell (generation of a stable CHO cell line with significantly reduced levels of CMP-Neu5Ac hydroxylase activity and reduced amounts of N-glycolylneuraminic acid, using a rational antisense RNA strategy)

Malykh, Y.N.; Schauer, R.; Shaw, L. N-Glycolylneuraminic acid in human tumours (2001), Biochimie, 83, 623-634.
Organisms: Homo sapiens
Protein: deletion in the gene
Source tissue: serum (traces of Neu5Gc found in serum by paper chromatography and in serum glycoproteins by HPLC analysis of per-O-benzoylated sialic acids)
Application: analysis (enzyme is used for the detection of human cancer like colon cancer, melanoma, retinoblastoma cell lines and tissues, germ cell tumours and breast cancer by detection of N-glycolylneuraminic acid-containing glycolipids)

Hayakawa, T.; Aki, I.; Varki, A.; Satta, Y.; Takahata, N. Fixation of the human-specific CMP-N-acetylneuraminic acid hydroxylase pseudogene and implications of haplotype diversity for human evolution (2006), Genetics, 172, 1139-1146.
Organisms: no activity in Homo sapiens
Organism: deletion of an exon that encodes an active center for the enzyme

Bighignoli, B.; Niini, T.; Grahn, R.A.; Pedersen, N.C.; Millon, L.V.; Polli, M.; Longeri, M.; Lyons, L.A. Cytidine monophospho-N-acetylneuraminic acid hydroxylase (CMAH) mutations associated with the domestic cat AB blood group (2007), BMC Genet., 8, 27.
Organisms: Felis catus
Natural substrates and products: CMP-N-acetylneuraminate + ferrocytochrome b5 + O2 + H+ -> CMP-N-glycoloylneuraminate + ferricytochrome b5 + H2O (the enzyme determines the sugar bound to the red cell by converting NeuAc to NeuGc. Thus, mutations in CMAH may cause the A and B blood types, two major serotypes. Blood type A is dominant to type B. A rare type AB may also be allelic and is suspected to be recessive to A and dominant to B. Cat blood type antigens are defined: N-glycolylneuraminic acid, NeuGc, is associated with type A and N-acetylneuraminic acid, NeuAc, with type B, overview)
Substrates and products: CMP-N-acetylneuraminate + ferrocytochrome b5 + O2 + H+ -> CMP-N-glycoloylneuraminate + ferricytochrome b5 + H2O
Cofactors: ferrocytochrome b5
Metals and ions: Fe2+ (in cofactor ferrocytochrome b5)
Variants: G1266A (naturally occuring silent mtation); G139A (naturally occuring missense mutation); G1600A (naturally occuring silent mtation); mutations in type B cats likely disrupt the gene function of CMAH, leading to a predominance of NeuAc in blood types, genotyping, overview; T265A (naturally occuring missense mutation)
Cloning: DNA and amino acid sequence determination of wild-type and mutant alleles, genotyping and expression analysis, overview
Names used: CMAH; cytidine monophospho-N-acetylneuraminic acid hydroxylase

Schauer, R.; Srinivasan, G.V.; Coddeville, B.; Zanetta, J.P.; Guerardel, Y. Low incidence of N-glycolylneuraminic acid in birds and reptiles and its absence in the platypus (2009), Carbohydr. Res., 344, 1494-1500.
Organisms: no activity in Gallus gallus, no activity in Ornithorhynchus anatinus, no activity in Taeniopygia guttata
Protein: BLAST analysis of the genome does not reveal the existence of a similar protein structure [no activity in Gallus gallus, no activity in Ornithorhynchus anatinus, no activity in Taeniopygia guttata]

Nystedt, J.; Anderson, H.; Hirvonen, T.; Impola, U.; Jaatinen, T.; Heiskanen, A.; Blomquist, M.; Satomaa, T.; Natunen, J.; Saarinen, J.; Lehenkari, P.; Valmu, L.; Laine, J. Human CMP-N-acetylneuraminic acid hydroxylase (CMAH) is a novel stem cell marker linked to stem cell-specific mechanisms (2010), Stem Cells, 28, 258-267.
Organisms: Homo sapiens
Protein: CMAHP (C1K3L2)
Natural substrates and products: CMP-N-acetylneuraminate + ferrocytochrome b5 + O2 + H+ -> CMP-N-glycoloylneuraminate + ferricytochrome b5 + H2O
Localisation: cytoplasm
Source tissue: HEK-293 cell; HeLa cell; hematopoietic stem cell; Huh-7 cell; mesenchymal stem cell; mononuclear cell; umbilical cord blood
Molecular weight: 75000 Da (determined by SDS-PAGE and Western Blot analysis)
Cloning: full-length CMAH cDNA is cloned from umbilical cord blood mononuclear cells and HeLa cells into the pGEM-T easy vector for sequencing, GFP- or FLAG-tagged constructs are prepared using the vectors pFLAG-CMV-2 and pEGFP-C2/pEGFP-C1
Purification: cell extracts are prepared
Application: medicine (the results pinpoint the crucial need for totally xenofree culturing and expansion conditions for human therapeutic stem cells)
Names used: CMAH; CMP-N-acetylneuraminic acid hydroxylase

Song, K.H.; Kang, Y.J.; Jin, U.H.; Park, Y.I.; Kim, S.M.; Seong, H.H.; Hwang, S.; Yang, B.S.; Im, G.S.; Min, K.S.; Kim, J.H.; Chang, Y.C.; Kim, N.H.; Lee, Y.C.; Kim, C.H. Cloning and functional characterization of pig CMP-N-acetylneuraminic acid hydroxylase for the synthesis of N-glycolylneuraminic acid as the xenoantigenic determinant in pig-human xenotransplantation (2010), Biochem. J., 427, 179-188.
Organisms: Sus scrofa
Protein: A8WAC5
Substrates and products: ectopic expression of pcmah in pig kidney PK15 cells and human vascular endothelial ECV304 cells leads to an elevated expression of N-glycolylneuraminic acid
Function: malfunction (pcmah silencing by short hairpin RNA results in a decrease in N-glycolylneuraminic acid content and xenoantigenicity in pig kidney PK15 cells)
Source tissue: colon; intestine (cDNA generated from, mRNA highly expressed); rectum; spleen; tongue
Cloning: expressed in pig kidney PK15 cells and human vascular endothelial ECV304 cells
Names used: CMP-Neu5Ac hydroxylase; pcmah

Kavaler, S.; Morinaga, H.; Jih, A.; Fan, W.; Hedlund, M.; Varki, A.; Kim, J.J. Pancreatic {beta}-cell failure in obese mice with human-like CMP-Neu5Ac hydroxylase deficiency (2011), FASEB J., 25, 1887-1893.
Organisms: Mus musculus
Function: malfunction (mice bearing a human-like deletion of the Cmah gene exhibit fasting hyperglycemia and glucose intolerance following a high-fat diet. This phenotype is caused by compromised pancreatic beta-cell function associated with a 65% decrease in islet size and area and 50% decrease in islet number. Obese Cmah-null mice also show an 40% reduction in response to insulin secretagogues in vivo)
Names used: CMAH; CMP-Neu5Ac hydroxylase

Tahara, H.; Ide, K.; Basnet, N.B.; Tanaka, Y.; Matsuda, H.; Takematsu, H.; Kozutsumi, Y.; Ohdan, H. Immunological property of antibodies against N-glycolylneuraminic acid epitopes in cytidine monophospho-N-acetylneuraminic acid hydroxylase-deficient mice (2010), J. Immunol., 184, 3269-3275.
Organisms: Mus musculus
Function: malfunction (sera obtained from CMAH-/- mice and healthy human volunteers having anti- N-glycolylneuraminic acid Abs initiate complement-mediated lysis against CMAH+/+ cells in vitro. Cytotoxic activity of anti- N-glycolylneuraminic acid Abs is also determined in vivo: N-glycolylneuraminic acid CMAH+/+ mouse splenocytes that had been i.v. injected are completely eliminated in syngeneic CMAH-/- mice)
Names used: CMAH; CMP-Neu5Ac hydroxylase

Bergfeld, A.; Pearce, O.; Diaz, S.; Pham, T.; Varki, A. Metabolism of vertebrate amino sugars with N-glycolyl groups: Elucidating the intracellular fate of the non-human sialic acid N-glycolylneuraminic acid (2012), J. Biol. Chem., 287, 28865-28881.
Organisms: Mus musculus
Natural substrates and products: CMP-N-acetylneuraminate + ferrocytochrome b5 + O2 + H+ => CMP-N-glycoloylneuraminate + ferricytochrome b5 + H2O
Localisation: cytosol
Names used: CMAH; CMP-Neu5Ac hydroxylase